Taurine import ATP-binding protein TauB (tauB, PA3937)

Organism: Pseudomonas aeruginosa PAO1
Location: Cell inner membrane; Peripheral membrane protein
General function: Involved in nucleotide binding
Specific function: Part of the ABC transporter complex TauABC involved in taurine import. Responsible for energy coupling to the transport system

Metabolites:
Adenosine triphosphate; ADP; Butanesulfonate; Hydrogen ion; Inorganic phosphate; Isethionic acid; Phosphate; Taurine; Water

Gene Ontology:
Component: cell part; membrane
Function: active transmembrane transporter activity; adenyl nucleotide binding; adenyl ribonucleotide binding; amine transmembrane transporter activity; ATP binding; ATPase activity; binding; catalytic activity; hydrolase activity; hydrolase activity, acting on acid anhydrides; hydrolase activity, acting on acid anhydrides, in phosphorus-containing anhydrides; nucleoside binding; nucleoside-triphosphatase activity; nucleotide binding; purine nucleoside binding; pyrophosphatase activity; taurine transmembrane transporter activity; taurine-transporting ATPase activity; transmembrane transporter activity; transporter activity
Process: carboxylic acid transport; establishment of localization; monocarboxylic acid transport; organic acid transport; taurine transport; transport